probable transcriptional regulator (PA2047)

Organism: Pseudomonas aeruginosa PAO1
Location: Cytoplasmic
General function: regulation of transcription, DNA-templated
Specific function: sequence-specific DNA binding transcription factor activity, sequence-specific DNA binding, DNA binding